MNXR110180: acyl-CoA:isopenicillin N N-acyltransferase

Reaction: isopenicillin N (MNXM1192) + Acyl-CoA (MNXM729259) + H2O (WATER) = L-2-aminoadipate (MNXM1368894) + CoA (MNXM727276) + a penicillin (MNXM96383)
Not balanced or not checked.
Compounds:
- isopenicillin N (MNXM1192; chebi:58399), C14H20N3O6S, charge -1, SMILES CC1(C)S[C@@H]2[C@H](NC(=O)CCC[C@H]([NH3+])C(=O)[O-])C(=O)N2[C@H]1C(=O)[O-]
- Acyl-CoA (MNXM729259; keggC:C00040), C22H35N7O17P3S*, charge 0, SMILES [*]C(=O)SCCNC(=O)CCNC(=O)[C@H](O)C(C)(C)COP(=O)(O)OP(=O)(O)OC[C@H]1O[C@@H](N2C=NC3=C2N=CN=C3N)[C@H](O)[C@@H]1OP(=O)(O)O
- H2O (WATER; mnx:WATER), H2O, charge 0, SMILES [H]O[H]
- L-2-aminoadipate (MNXM1368894; chebi:58672), C6H10NO4, charge -1, SMILES [NH3+][C@@H](CCCC(=O)[O-])C(=O)[O-]
- CoA (MNXM727276; chebi:57287), C21H32N7O16P3S, charge -4, SMILES CC(C)(COP(=O)([O-])OP(=O)([O-])OC[C@H]1O[C@@H](N2C=NC3=C2N=CN=C3N)[C@H](O)[C@@H]1OP(=O)([O-])[O-])[C@@H](O)C(=O)NCCC(=O)NCCS
- a penicillin (MNXM96383; chebi:51356), C9H10N2O4S*, charge -1, SMILES [*]C(=O)N[C@@H]1C(=O)N2[C@@H]1SC(C)(C)[C@@H]2C(=O)[O-]
EC numbers: 2.3.1.164 (isopenicillin-N N-acyltransferase)

The same reaction in each source database:
- KEGG R06361 (acyl-CoA:isopenicillin N N-acyltransferase): Isopenicillin N + Acyl-CoA + H2O <=> Penicillin + CoA + L-2-Aminoadipate
